Pathway: L-methionine biosynthesis via de novo pathway
Organism: Azobacteroides pseudotrichonymphae genomovar. CFP2

Class: Amino-acid biosynthesis

Sub-pathway: O-acetyl-L-homoserine from L-homoserine
Step 1 of 1: Homoserine O-acetyltransferase, gene metAA (CFPG_143), UniProt B6YQD4, EC 2.3.1.31
  L-homoserine + acetyl-CoA = O-acetyl-L-homoserine + CoA [RHEA:13701]
  Location: Cytoplasm
  Function: Transfers an acetyl group from acetyl-CoA to L-homoserine, forming acetyl-L-homoserine.
  Evidence for the pathway: by sequence model
